DOPA 4,5-dioxygenase
KEGG ortholog K10253
Symbol: DODA
EC: 1.14.99.-

## Functional classification
- KEGG Orthology (KO) > Not Included in Pathway or Brite > Unclassified: metabolism > Enzymes with EC numbers

## Cross-references
- COG: COG3805

## References
- Hinz UG et al. The gene coding for the DOPA dioxygenase involved in betalain biosynthesis in Amanita muscaria and its regulation. Mol Gen Genet 256:1-6 (1997) PMID:9341673
